Candidate Homo sapiens genes, from OCR of the figure and alias matching: TSC2, MTOR, TSC1

Caption: Proposed model of miR-130a mediated dysregulation of mTOR pathway in HGSOC. NF-κB transcriptionally upregulates miR-130a expression and consequently activates mTOR signaling pathway in response to inflammatory stimuli
Paper: miR-130a upregulates mTOR pathway by targeting TSC1 and is transactivated by NF-κB in high-grade serous ovarian carcinoma. Yuqiong Wang, et al. Cell Death Differ. 2017 Dec;24(12):2089-2100. PMC5686346, F8
Pathway figure: Proposed model of miR-130a mediated dysregulation of mTOR pathway in HGSOC
